MNXR196105: malonyl-CoA:cinnamoyl-CoA malonyltransferase (cyclizing)

Reaction: 3 malonyl-CoA + (E)-cinnamoyl-CoA + 3 H(+) = 3 CO2 + pinocembrin chalcone + 4 CoA
Mass and charge balanced.
EC numbers: 2.3.1; 2.3.1.-; 2.3.1.74 (chalcone synthase)

The same reaction in each source database:
- KEGG R07987 (malonyl-CoA:cinnamoyl-CoA malonyltransferase (cyclizing)): Cinnamoyl-CoA + 3 Malonyl-CoA <=> Pinocembrin chalcone + 4 CoA + 3 CO2
- MetaCyc RXN-7645: 3 malonyl-CoA + (E)-cinnamoyl-CoA + 3 H+ => pinocembrin chalcone + 4 coenzyme A + 3 CO2
- ModelSEED rxn07777 (malonyl-CoA:cinnamoyl-CoA malonyltransferase (cyclizing); R07987): 2 H+ + 3 Malonyl-CoA + Cinnamoyl-CoA = 4 CoA + 3 CO2 + Pinocembrin chalcone
